Organism: Homo sapiens
Source: DIANA-TarBase

Experimentally supported targets (144):
AAK1 AAR2 ABHD4 ACVR2A ACVR2B ADAR AFDN AGO1 AHNAK ANAPC16 ANGEL2 AP1G2 AP1M1 APP ASB1 ATG9B BCL10 BDP1 BICD1 BPNT1 C11orf24 CATSPER2 CCDC14 CCL22 CCT7
CD274 CDC25B CHMP3 CNOT1 CNOT11 CTNNA1 CTNNB1 CTSA DCUN1D3 DDAH1 DKC1 DOK3 EDN3 EML4 EMP1 ENO2 EPB41L1 ERH FAM222A FAT1 FDFT1 FNDC3B FOXK2 FOXN2 FRAS1
GFM1 GLUD1 GPRIN1 GPX1 GPX7 GSR GTF3C3 HDLBP HERC4 HIPK3 HMGA2 HOXA11 HS2ST1 IFITM3 IL17RA INTS2 IPCEF1 ITGA2 KLHL28 KMT2C LAMB2 LASP1 LDLR LIMA1 LTBP1
MAFF MAP1B MARCKS MCL1 MDH1 MESD METTL15 MFHAS1 MIB1 MKI67 NAA50 NDUFAF4 NIPA2 NR1D2 NRXN1 NSFL1C NTM OPA3 OTUD4 PCDH18 PDLIM5 PDXDC1 PGK1 PHAX POU2F2
PPARGC1B PPIP5K2 PPP1R15B PPP2R2A PRMT2IP PRRC1 RAB18 RAPGEF2 RAVER1 RCAN1 RCN1 REPS1 RLF RNF24 RNF25 RPL32 RPS18 RUNDC1 SEL1L SIPA1L1 SMURF2 SOD2 SPTBN1 SSRP1 STIM1
STIP1 TAB2 TAOK1 TBC1D20 TMEM150C TMEM200A TMEM248 TNFRSF11B TNPO1 TOB1 TRAF5 UBC UBN1 ZFAND4 ZNF195 ZNF264 ZNF281 ZNF292 ZNFX1

microRNA: hsa-miR-769-3p
